Organism: Escherichia coli K-12 MG1655
General function: transposition, DNA-mediated
Specific function: Involved in the transposition of the insertion sequence IS5.

## Gene Ontology
Function: DNA binding; transposase activity; transposition, DNA-mediated

Protein: Transposase InsH for insertion sequence element IS5R (insH10, b3218, UniProt P0CE57)